The TMEM119 (TMEM119) Family (TC 9.B.413)

Transporter Classification Database family. Class 9: Incompletely Characterized Transport Systems; subclass 9.B: Putative transport proteins.

The TMEM119 (TMEM119) Family TMEM119 plays an important role in bone formation and normal bone mineralization and promotes the differentiation of myoblasts into osteoblasts (Kanamoto et al. 2009). It may induce the commitment and differentiation of myoblasts into osteoblasts through an enhancement of BMP2 production and interaction with the BMP-RUNX2 pathway. It also upregulates the expression of ATF4, a transcription factor which plays a central role in osteoblast differentiation, and is essential for normal spermatogenesis and late testicular differentiation. It is a cell surface biomarker for microglia (Kumar et al. 2021).